Reaction: 5'-D-Valyl-floxuridine + H2O = floxuridine + D-valine
Not balanced or not checked.

The same reaction in each source database:
- SABIO-RK: H2O + 5'-D-Valyl-floxuridine = D-Valine + 5-Fluorodeoxyuridine

Names: carboxylesterase; alpha-amino-acid esterase
EC numbers: 3.1.1.1 (carboxylesterase); 3.1.1.43 (alpha-amino-acid esterase)
Source identifiers: SABIO-RK 12419
MetaNetX MNXR131309
